MNXR164607: reaction in the MetaNetX namespace

Reaction: 2 a reduced ferredoxin [iron-sulfur] cluster + O2 + a 14alpha-hydroxymethylsteroid = 2 an oxidized ferredoxin [iron-sulfur] cluster + a 14alpha-formylsteroid + 2 H2O
Not balanced or not checked.

The same reaction in each source database:
- MetaCyc RXN-20134: a 14alpha-hydroxymethylsteroid + dioxygen + 2 a reduced ferredoxin [iron-sulfur] cluster + 2 H+ => a 14alpha-formylsteroid + 2 H2O + 2 an oxidized ferredoxin [iron-sulfur] cluster
